MNXR175521: iron-cytochrome c reductase

Reaction: Fe(2+) + an oxidized c-type cytochrome = Fe(3+) + Cytochromes-C-Reduced
Mass and charge balanced.
EC numbers: 1.9.98.1 (Transferred entry: 1.16.2.1); 1.9.99.1 (Transferred entry: 1.9.98.1)

The same reaction in each source database:
- ModelSEED rxn19937 (iron-cytochrome c reductase; IRON--CYTOCHROME-C-REDUCTASE-RXN.c; ferrocytochrome-c:Fe3+ oxidoreductase; iron-cytochrome-c reductase): Fe+3 + Cytochromes-C-Reduced = Fe+2 + Cytochromes-C-Oxidized
